yitU to yizC operon
Bacillus subtilis 168, SubtiWiki

Genes in order:
1. yitU (BSU_11140): 5'-nucleotidase
2. yizC (BSU_11139): unknown

Sigma factor: sigG
